Regulon: WOR2 regulon
Organism: Candida albicans SC5314
Source: YEASTRACT+
Targets: 1945 genes: 122 with DNA binding evidence, 1875 with expression evidence, 52 with both
Sign: positive means that the factor raises the gene's expression
Systematic name: C3_05170W_A
Product: Zn(II)2Cys6 transcription factor WOR2

ChIP (direct evidence; PMID 23855748). Strain SC5314. Condition: Opaque cells. Genes bound (122):
AAF1, ADAEC, AGA1, AHR1, ALO1, BRG1, BUD20, C1_00790W_A, C1_02730W_A, C1_05150C_A, C1_05900W_A, C1_05920W_A, C1_06320W_A, C1_10140C_A, C1_10580C_A, CWP419, C2_02260W_A, C2_03530W_A, MNN42, C2_03700W_A, MNN41, C2_05640W_A, IRF1, RHA1, C3_04730C_A,
C3_05160C_A, C3_05320W_A, C3_05990C_A, C3_06950W_A, C3_07550C_A, C4_00950C_A, C4_03530W_A, C4_04020C_A, C4_04400C_A, C5_00510W_A, C5_01110W_A, C5_02640W_A, C5_03410C_A, C5_03430W_A, C5_04050W_A, C5_04140W_A, C6_00290W_A, C6_00810C_A, C6_02810C_A, C7_01680C_A, C7_01690W_A, C7_04210C_A, CAM1, CDR1, CFL4,
CFL5, CHT2, CHT3, CLN3, CRZ2, CR_00130C_A, CR_02630C_A, CR_03510W_A, CR_06030C_A, CR_06040W_A, CR_06140W_A, CTF18, CUP9, CYC3, CZF1, DAP2, DPP1, DYN1, EFG1, EMC9, FAA4, FCY23, FRE10, FTR1, GAC2,
GAL1, GRF10, HGC1, HGT12, HGT2, HYR1, IFA14, IFF6, INO1, IPT1, JEN2, MDR1, MIR1, MNN1, MNN12, MNN45, NRG1, OFI1, OPI1, OPT1, PGA31, PGA53, PHO84, PIR1, PTC8,
PTH2, RBE1, RBR3, RBT1, REP1, RFG1, RGS2, RHB1, SFL1, SHA3, SOK1, SRR1, STE2, SUN41, TCC1, UME6, VRG4, WOR1, WOR2, WOR3, WOR4, YWP1

RT-PCR - wt vs TF mutant (indirect evidence; PMID 24161730). Strain SC5314. Condition: Opaque cells. Genes negatively regulated (3):
CZF1, OP4, WOR1

RT-PCR - wt vs TF mutant (indirect evidence; PMID 24161730). Strain SC5314. Condition: White cells. Genes positively regulated (5):
CZF1, EFG1, OP4, WH11, WOR2

Microarray analysis - WT vs TF Deletion (indirect evidence; PMID 23855748). Strain AHY135. Condition: Grown on synthetic complete media supplemented with 100 μg/mL uridine and 2% glucose at 25°C. Transcription factor gene deletion. Genes negatively regulated (198):
AAF1, ADAEC, ALS1, ALS4, AMO2, APR1, ASR1, ASR2, BAT21, BMT1, BMT3, BMT7, BNI1, BRE1, C1_00310W_A, C1_01490W_A, C1_02470W_A, PMP5, C1_03150C_A, C1_03460C_A, C1_03880C_A, C1_04700C_A, C1_05010C_A, C1_05200C_A, C1_05900W_A,
C1_05920W_A, ECO1, OSH2, C1_08680C_A, C1_08840W_A, C1_09070W_A, C1_09650W_A, RFA3, YSF3, CWP419, C1_12720C_A, C1_14060W_A, PRP18, C2_02390W_A, C2_02410W_A, C2_03020C_A, C2_05800C_A, C2_06200C_A, SKY2, C2_07440C_A, C2_08340C_A, C2_09420W_A, C2_09590C_A, C3_01310W_A, C3_02630C_A,
C3_02760C_A, C3_03100C_A, C3_03410C_A, C3_04420W_A, NUS1, C3_05290C_A, C3_05410W_A, C3_05540C_A, C3_06350W_A, C3_06860C_A, C3_07370W_A, C4_00410W_A, C4_00750C_A, C4_00840W_A, C4_01800W_A, C4_02510W_A, C4_02620C_A, C4_02740W_A, C4_02920W_A, C4_03860C_A, C4_04860W_A, C4_05810W_A, C5_01420W_A, C5_02110W_A, C5_02360C_A,
C5_03560W_A, C5_03570W_A, C5_03830C_A, C5_03930C_A, C5_04470C_A, C6_00270W_A, C6_00290W_A, C6_02210W_A, C6_02280W_A, C6_02490C_A, C6_02560W_A, C6_03090W_A, C6_03330C_A, C7_00060C_A, C7_00350C_A, GDA100, C7_00880C_A, C7_01740C_A, C7_02540W_A, SSQ1, C7_04280C_A, CAR1, CAT8, CDC42, CHT1,
CHT3, CIS2, CRH11, CR_00310C_A, CR_00600C_A, CR_01250C_A, CR_01280C_A, CR_01820W_A, CR_02260C_A, CR_02270C_A, CR_02550C_A, CR_03000C_A, CR_03470W_A, CR_03620C_A, SEC63, CR_04860C_A, CR_05760C_A, CR_06850C_A, CR_08350W_A, CR_09140C_A, CR_09570W_A, CR_09610C_A, CSP37, CTR1, DAG7,
DBF4, DDR48, DEF1, DJP1, DLD1, ECM4, FCR1, FGR43, FGR47, FOX2, FRP3, GCY1, GDB1, GEA2, GLK4, GLO2, GLX3, GPH1, HAP2, HAP31, HGT10, HHT2, HRK1, HRQ2, HSP12,
IST2, KEL1, KRR1, MVB12, NCE103, NPL4, OBPA, OPT6, OSH3, PDI1, PHM7, PRE1, PRP13, RAD2, RCK2, RFX2, RHD1, RIM15, RME1, RPT5, SAS3, SCS7, SEC18, SEF1, SFT2,
SGA1, SGO1, SKN2, SKO1, SLA1, KER1, SMF12, SOU1, SPC3, SPC34, SRV2, TFS1, TIP120, TPK2, TRP99, VID27, VMA8, VPS13, WH11, YCP4, ZCF1, ZCF21, ZCF3

Microarray analysis - WT vs TF Deletion (indirect evidence; PMID 23855748). Strain AHY205. Condition: Grown on synthetic complete media supplemented with 100 μg/mL uridine and 2% glucose at 25°C. Transcription factor gene deletion of wor2 in a wor1 OE strain. Genes negatively regulated (630):
AAF1, ABC1, ADE8, ADH4, AGC1, AGE1, AGP3, ALG11, ALP1, ALS5, ALS6, AMS1, AOX1, APL2, ARA1, ARE2, ARF1, ARG1, ARG8, ARO9, ARP4, ARR3, ATC1, ATM1, ATO9,
AXL1, BMT7, C1_00100C_A, C1_00200C_A, C1_00270W_A, C1_00920W_A, C1_01130W_A, C1_01490W_A, C1_02380C_A, C1_02390W_A, C1_02490C_A, PMP5, C1_02800W_A, C1_03150C_A, C1_03410W_A, C1_04150C_A, RPN13, C1_04440W_A, C1_04700C_A, C1_04800C_A, C1_04980C_A, C1_05220C_A, C1_05250W_A, C1_05610W_A, C1_05900W_A,
C1_05930C_A, C1_06320W_A, C1_06540C_A, C1_06660W_A, C1_06700W_A, C1_06920C_A, C1_07010W_A, C1_07040C_A, C1_07100C_A, C1_07360W_A, C1_07480C_A, C1_07610C_A, C1_07650W_A, C1_07820W_A, C1_07990C_A, C1_08490W_A, C1_08530W_A, C1_08800W_A, C1_09040C_A, C1_09210C_A, C1_09220W_A, C1_09280W_A, C1_09500W_A, C1_09820C_A, C1_10140C_A,
C1_10230C_A, C1_10340W_A, C1_10350C_A, C1_10360C_A, C1_10810W_A, C1_11080W_A, C1_11570W_A, C1_11610C_A, C1_11670W_A, YSF3, CIS312, C1_11720W_A, C1_11730W_A, C1_12040W_A, C1_12070C_A, C1_12430W_A, C1_12580W_A, C1_12740W_A, C1_12830C_A, C1_12860C_A, C1_12870C_A, C1_13130C_A, C1_13180W_A, C1_13240W_A, C1_13430C_A,
C1_13770C_A, C1_13790C_A, C1_14550C_A, C1_14560C_A, C1_14630C_A, C2_00090W_A, C2_00410C_A, C2_00700W_A, C2_01420C_A, C2_01460C_A, C2_01490C_A, C2_01500W_A, C2_01540W_A, C2_01650W_A, C2_01750C_A, C2_01900C_A, C2_01910W_A, C2_02110C_A, C2_02120W_A, ZRT3, VAM6, C2_02490C_A, C2_02500W_A, C2_02530W_A, C2_02540W_A,
C2_02550C_A, C2_02650C_A, C2_02700C_A, C2_03020C_A, C2_03110W_A, C2_03140C_A, C2_03170W_A, C2_03450W_A, C2_03910C_A, CIS303, C2_04440W_A, C2_04450W_A, C2_04670W_A, C2_05330C_A, C2_06140C_A, C2_06200C_A, C2_06280C_A, C2_06510W_A, C2_06530W_A, CIS302, C2_06660W_A, C2_06890C_A, C2_07250C_A, C2_07390C_A, C2_07440C_A,
C2_08090W_A, C2_08150W_A, C2_08320C_A, C2_08330W_A, C2_08340C_A, C2_08450W_A, C2_08690C_A, C2_08720W_A, C2_09030W_A, RHA1, C2_09510C_A, C2_09590C_A, C2_09820W_A, C2_09850C_A, C2_09970C_A, C2_10020C_A, C2_10300C_A, MIG2, C2_10600W_A, C2_10730W_A, C3_00590W_A, C3_00620C_A, C3_00830C_A, C3_00890C_A, C3_00990C_A,
C3_01190C_A, C3_01540W_A, C3_01640C_A, SCM3, C3_01900C_A, C3_02290W_A, YSY6, C3_02630C_A, C3_02840W_A, C3_02850C_A, C3_03230C_A, MSL5, C3_03460C_A, C3_03620C_A, C3_03680W_A, C3_03980C_A, C3_04730C_A, C3_05020W_A, C3_05380W_A, C3_05400C_A, C3_05410W_A, C3_05510W_A, C3_05680W_A, C3_05940C_A, HAL3,
C3_06110C_A, C3_06140W_A, TAF12, C3_06860C_A, C3_07280C_A, C3_07880C_A, C3_07910W_A, C3_07920W_A, C4_00210W_A, C4_00860C_A, C4_00910C_A, C4_00920C_A, SMF11, C4_01090C_A, C4_01130C_A, C4_01660W_A, C4_01710C_A, C4_02400C_A, C4_02620C_A, C4_02720C_A, C4_03160C_A, CPD2, C4_03530W_A, C4_03680C_A, C4_03730C_A,
C4_03950C_A, C4_03990C_A, C4_04240C_A, C4_04250W_A, C4_04360W_A, C4_04810C_A, C4_04860W_A, C4_05230C_A, C4_05250W_A, C4_05350W_A, C4_05590W_A, C4_05730W_A, NUM11, C4_06140C_A, C4_06150C_A, C4_06360C_A, C4_06370C_A, C4_06640C_A, C4_06950W_A, C4_07040W_A, C4_07140W_A, C4_07260W_A, C5_00100C_A, C5_00160W_A, C5_00170W_A,
C5_00510W_A, C5_00810C_A, C5_01070C_A, C5_01170W_A, C5_01190W_A, C5_01420W_A, C5_01550C_A, C5_01590W_A, C5_01960C_A, C5_01990W_A, C5_02280C_A, SRG1, C5_03150W_A, CSU52, C5_03930C_A, C5_03950W_A, CSU57, C5_04710W_A, C5_04850W_A, C5_04860C_A, C5_04980W_A, C6_00230W_A, C6_00490W_A, C6_00560W_A, C6_00810C_A,
C6_01090C_A, C6_01330C_A, C6_01360W_A, C6_01380C_A, C6_01780C_A, C6_02090C_A, C6_02210W_A, C6_02650C_A, C6_03550C_A, C6_03730C_A, C6_03820C_A, C6_03950C_A, C6_03990C_A, C6_04050W_A, C6_04230W_A, C6_04300W_A, C6_04340W_A, C6_04510C_A, C6_04530C_A, C6_04550C_A, C7_00010C_A, C7_00580C_A, C7_00630C_A, C7_00840C_A, C7_01000C_A,
C7_01050W_A, C7_01060W_A, C7_01130C_A, C7_01280C_A, C7_01390W_A, C7_01400C_A, C7_01430C_A, C7_01440W_A, C7_01670W_A, C7_01710W_A, C7_02340C_A, C7_02360W_A, C7_02470C_A, C7_02660C_A, C7_02850W_A, C7_03210W_A, C7_03230C_A, C7_03260C_A, C7_03480W_A, C7_03830C_A, C7_04310C_A, CAN3, CDC43, CDC45, CDC53,
CDC68, CDL1, CDR1, CDR2, CFL11, CHL4, CHS4, CHT4, CIS2, CKB1, CKB2, CMK1, COX2, CPA2, CRD2, CRG1, CRH11, CRZ2, CR_00090C_A, CR_00530W_A, CR_00650W_A, CR_00660W_A, CR_00670C_A, CR_01250C_A, CR_01260W_A,
GPI15, CR_01630C_A, CR_01710W_A, CR_01720W_A, CR_01810C_A, CR_01820W_A, FRK1, CR_02410W_A, CR_02420W_A, CR_02430C_A, CR_02440W_A, CR_02880W_A, ATG13, CR_03020C_A, CR_03320C_A, CR_03510W_A, CR_03670W_A, CR_04310C_A, CR_04500C_A, CR_04860C_A, CR_04940W_A, CR_04980C_A, CR_05580C_A, CR_05770W_A, CR_06040W_A,
CR_06290C_A, CR_06380C_A, CR_06500C_A, CR_06510W_A, CR_06570C_A, CR_06580W_A, CR_06650C_A, CR_06790C_A, CR_07020W_A, CR_07110C_A, CR_07140C_A, CR_07160C_A, CR_07500W_A, CR_07830C_A, CR_07840C_A, CR_07850W_A, CR_08190W_A, CR_08270W_A, CR_08310C_A, CR_08470W_A, CR_08680C_A, SLP3, CR_09350C_A, CR_09620C_A, CR_09660W_A,
GNP2, CR_10120C_A, CR_10260W_A, CR_10310W_A, CR_10610C_A, CSK1, CSP37, CTF5, CUP9, CYK3, CYR1, DAG7, DAK2, DEF1, DIP5, DLH1, DOT1, DOT6, DPB2, DUO1, DUR32, DUR35, DUR7, EAF6, ECM4,
EHT1, EXM2, FCA1, FCR1, FGR12, FGR17, FGR43, FGR44, FGR6-1, FGR6-3, FGR6-4, FLC2, FLO9, FLU1, FMA1, FMT1, FPG1, FRP3, FRP5, FUS1, GAD1, GAP5, GAP6, GDB1, GIT1,
GLK4, GOR1, GPI19, GPM2, GPR1, GPX2, HAC1, HAL21, HAL9, HAT2, HCM1, HEM4, HGT10, HIS1, HRQ2, HST1, HST2, HST6, HWP1, HYU1, IFE2, IFF11, IFF4, IME2, IMP2,
IPK1, IPT1, IRA2, ISW2, KRE9, KTR2, LYS142, LYS143, MAF1, MCT1, MDS3, MEC3, MEP2, MLT1, MNL1, MNN11, MNN22, MNN26, MNN45, MNR2, MRS4, MRV1, MSB2, MSN5, MSS4,
MTLALPHA2, MUM2, MXR1, NAD2, NAM2, NAP1, NDT80, NGG1, NOG2, NRG2, NTG1, NTH1, NUP188, OCA1, OPT6, OPT7, OPT8, OSM1, PAM17, PAPALPHA, PCL1, PEP1, PEX7, PGA12, PGA23,
PGA33, PGA7, PHO23, PHR3, PIM1, PIN3, PLB5, POL1, POT1-2, PPG1, PPZ1, PRP13, PRP3, PSP1, PTC2, PTH1, PTP3, RAC1, RAD18, RAD57, RAD6, RBR3, RBT1, RBT4, RBT5,
RER2, RFX2, RHD2, RIA1, RIM13, RIO2, RNR3, ROM2, RPB7, RPC31, RPF1, RPR2, RPS5, RRD1, RRP8, SAP30, SAS3, SCH9, SEO1, SFP1, SFU1, SGO1, SIT1, SKN2, SKO1,
SMC2, SMP2, SNF2, SPO75, SPP1, SPR1, SPT10, SPT5, SRB8, SRR1, SSP96, SST2, STE3, STP2, SUR2, SWI4, TAF145, TBP1, TEC1, THG1, THI6, TLO16, TNA1, TOP1, TOP2,
TOR1, TOS1, TPO4, TPS2, TRA1, TRM12, TSC2, UFE1, UGT51C1, UTP20, VPH2, VPS21, VPS52, WSC1, YDC1, YMC2, YOR1, YTA6, YVC1, ZCF1, ZCF20, ZCF28, ZCF29, ZCF31, ZCF4,
ZCF6, ZFU2, ZSF1, C4_06320C_A, C3_07720C_A

Microarray analysis - WT vs TF Deletion (indirect evidence; PMID 23855748). Strain AHY135. Condition: Grown on synthetic complete media supplemented with 100 μg/mL uridine and 2% glucose at 25°C. Transcription factor gene deletion. Genes positively regulated (218):
AAH1, VIP1, AGC1, AGE1, ALK2, ALP1, AOX2, ARD, ARO8, BET2, BOI2, C1_01250W_A, C1_01510W_A, C1_01910W_A, C1_02730W_A, C1_02850W_A, C1_03620C_A, C1_05420W_A, C1_05990C_A, C1_06190C_A, C1_08240C_A, C1_08610C_A, C1_09210C_A, C1_10880W_A, C1_11080W_A,
C1_11320C_A, C1_11610C_A, C1_14320C_A, C2_00690W_A, C2_00760C_A, C2_00790C_A, C2_00940W_A, C2_02920W_A, C2_03130W_A, C2_04380C_A, C2_05520W_A, ECS2, C2_05640W_A, C2_05840W_A, C2_08100W_A, C2_08420W_A, C2_08840W_A, C2_10730W_A, C3_01850W_A, NSG2, C3_02850C_A, C3_03370C_A, C3_03460C_A, C3_03930W_A, C3_04350C_A,
C3_06050C_A, C3_06530W_A, C3_06700C_A, C3_06760W_A, C3_07100C_A, C3_07280C_A, C3_07290W_A, C3_07690C_A, C4_01340W_A, C4_04330C_A, C4_05080C_A, C4_05310W_A, C4_05350W_A, C4_05640C_A, C4_06280C_A, SYF1, C4_06680C_A, C4_06790W_A, C4_07140W_A, C5_00330C_A, C5_01020C_A, C5_02140C_A, C5_03920C_A, C5_04290C_A, C5_04620C_A,
C6_00900C_A, C6_03320W_A, C6_03370W_A, C6_03390W_A, C7_00500W_A, C7_00770W_A, C7_01170C_A, C7_01430C_A, C7_01680C_A, C7_03590C_A, C7_03680W_A, C7_04090C_A, CHA1, CHT4, CNS1, CNT, COX15, COX2, GPI15, CR_02060W_A, CR_02570C_A, CR_03120W_A, CR_03200C_A, CR_03660C_A, CR_03740C_A,
CR_04390C_A, CR_04500C_A, CR_04730W_A, CR_05550C_A, CR_05860W_A, CR_06140W_A, CR_06230W_A, CR_06520C_A, CR_06680C_A, CR_07310W_A, CR_07820W_A, CR_07830C_A, CR_08470W_A, CR_08610W_A, CR_09100C_A, CR_09310W_A, CR_09740W_A, CR_10120C_A, CTM1, DOG1, DOT4, DQD1, DRG1, DUN1, DUS4,
ECM15, ECM17, ECM331, ENP1, FAD2, FAD3, GAL4, GAP5, GAP6, GFA1, GLY1, GPD2, GPX2, GVP36, HAL21, HAM1, HEM3, HGT7, HIS7, HNM4, HOM3, HYM1, IHD1, INN1, IRA2,
KRE6, LAS1, LKH1, LYS12, MET1, MET10, MET14, MET15, MET3, MGE1, MIS12, MNN11, MNN22, MRPL37, MYO2, NBP2, NIT3, NRG1, NTF2, OBPALPHA, OCA1, OPT7, OYE32, PAM16, PCL5,
PDE2, PGA44, PHO13, PMR1, POL3, POT1-2, PPT1, PRS1, PTC8, RBE1, RKI1, ROB1, RPC11, RPN4, RPO41, SAP7, SEO1, SER1, SET6, SFH5, SHA3, SIT4, SKN1, SNQ2, SSU1,
STF2, SUT1, TAZ1, THR4, TOP1, TRP5, TSR1, TYE7, UTP21, VTI1, WBP1, WOR2, YHB1, YIM1, YTH1, YTM1, ZSF1, C1_13150W_A

Microarray analysis - WT vs TF Deletion (indirect evidence; PMID 23855748). Strain AHY205. Condition: Grown on synthetic complete media supplemented with 100 μg/mL uridine and 2% glucose at 25°C. Transcription factor gene deletion of wor2 in a wor1 OE strain. Genes positively regulated (973):
AAH1, ABP1, ACB1, AGM1, AHA1, AKL1, AKR1, ALG2, ALG6, ALK2, AMN1, AMO2, ANT1, APE2, APL5, APM4, ARC19, ARC35, ARC40, ARD, ARL3, ARP1, ARP2, ARX1, ASM3,
ATP5, ATX1, AVT4, AVT7, AYR2, BCK1, BIG1, BLM3, BMT3, BMT8, BNR1, BOI2, BRF1, BRN1, BTS1, BUD21, BUD5, BZZ1, C1_00320W_A, NAA25, C1_00410C_A, C1_00420W_A, C1_00450C_A, C1_00460W_A, C1_00530C_A,
C1_00660C_A, C1_00700W_A, TRI1, C1_00980W_A, C1_01400C_A, C1_01620C_A, C1_01890C_A, C1_01900C_A, C1_01910W_A, C1_01940C_A, C1_02040C_A, C1_02160W_A, C1_02300W_A, C1_02470W_A, C1_02650W_A, C1_02720W_A, C1_02780W_A, C1_02890C_A, C1_02940C_A, C1_03050W_A, C1_03170C_A, C1_03240W_A, C1_03270W_A, C1_03280W_A, C1_03460C_A,
C1_03510C_A, C1_03630W_A, C1_04350C_A, C1_04430C_A, C1_04790W_A, C1_05160C_A, C1_05190C_A, C1_05210C_A, C1_05270C_A, C1_05360C_A, C1_05370C_A, C1_05380C_A, C1_05750C_A, RSC9, C1_05950C_A, C1_05990C_A, C1_06390W_A, C1_06500W_A, C1_06510C_A, C1_06530C_A, C1_06630W_A, C1_06760C_A, C1_06770W_A, C1_06800W_A, C1_07050C_A,
C1_07060C_A, C1_07090C_A, C1_07260C_A, C1_07280C_A, C1_07570C_A, C1_07780W_A, C1_08520C_A, C1_08610C_A, C1_08860C_A, C1_08900W_A, PPR13, C1_09330W_A, EFR3, C1_09430W_A, C1_09650W_A, RFA3, C1_09710C_A, C1_09770W_A, C1_09780C_A, C1_09790C_A, C1_10280C_A, C1_10310W_A, C1_10420C_A, C1_10470W_A, C1_10520W_A,
C1_10560C_A, C1_10840C_A, C1_10960W_A, C1_11010C_A, C1_11100W_A, C1_11110C_A, C1_11120C_A, C1_11140W_A, C1_11580W_A, C1_11880W_A, C1_12110C_A, C1_12280C_A, C1_12370W_A, C1_12610W_A, C1_12640W_A, MMS2, C1_12680W_A, C1_13030C_A, C1_13260W_A, C1_13650C_A, APL1, C1_14090W_A, C1_14170W_A, C1_14270W_A, C1_14320C_A,
AEP3, RPN11, C2_00190C_A, PRP18, C2_00220C_A, C2_00320W_A, C2_00360C_A, C2_00650W_A, C2_00880W_A, C2_00900W_A, C2_00940W_A, C2_01030W_A, C2_01040W_A, C2_01160W_A, C2_01440C_A, C2_01660C_A, C2_01680C_A, C2_01740C_A, C2_02000W_A, C2_02190C_A, C2_02280W_A, C2_02390W_A, SDH8, C2_02670C_A, C2_02820C_A,
ERI1, C2_02920W_A, C2_03000C_A, C2_03130W_A, C2_03260W_A, C2_03290W_A, C2_03460C_A, C2_03530W_A, C2_03560C_A, C2_03780C_A, C2_03800C_A, C2_03830W_A, C2_03950W_A, C2_04110W_A, C2_04130W_A, C2_04380C_A, C2_05020W_A, C2_05490W_A, OSH4, C2_05750W_A, C2_05850C_A, C2_05990C_A, PPX1, C2_06520C_A, SKY2,
C2_06650C_A, C2_06740W_A, C2_06770W_A, C2_06790W_A, C2_06990W_A, C2_07030C_A, HSH49, ZTA1, C2_07080C_A, C2_07220W_A, C2_07360W_A, C2_07510W_A, C2_07680W_A, C2_07720C_A, C2_07800W_A, C2_07810W_A, C2_07860W_A, C2_08420W_A, C2_09070C_A, C2_09100C_A, C2_09160W_A, C2_09280C_A, C2_09290W_A, C2_09570C_A, C2_09600C_A,
C2_09660W_A, COE1, C2_09810C_A, UBP8, C2_10630W_A, C2_10720C_A, C2_10850C_A, C3_00170C_A, C3_00300W_A, C3_00340W_A, C3_00390W_A, C3_00500C_A, C3_00510W_A, C3_00610W_A, C3_00640W_A, C3_00910W_A, C3_01100W_A, C3_01150C_A, C3_01220W_A, C3_01280W_A, C3_01420C_A, C3_01440C_A, C3_01520C_A, C3_01610W_A, C3_01670W_A,
C3_01940C_A, C3_02040C_A, C3_02080W_A, C3_02180C_A, C3_02210C_A, C3_02260C_A, C3_02890C_A, C3_02920W_A, WSS1, C3_03080W_A, C3_03160C_A, C3_03200C_A, C3_03260W_A, C3_03310C_A, C3_03330C_A, C3_03540W_A, PHB12, C3_03760W_A, C3_04130W_A, C3_04330C_A, SNU13, C3_04460W_A, C3_04510W_A, C3_04630W_A, C3_04690C_A,
C3_04790W_A, C3_05110W_A, C3_05160C_A, C3_05290C_A, C3_05300C_A, C3_05450C_A, C3_05550C_A, C3_06240C_A, C3_06280W_A, C3_06410C_A, C3_06690C_A, C3_06750W_A, C3_06830C_A, C3_06920W_A, C3_06970W_A, C3_07170C_A, C3_07330W_A, C3_07390C_A, C3_07450C_A, EVP1, PRP19, C3_07490W_A, C3_07540C_A, C3_07590W_A, RAD4,
HIR3, C3_07690C_A, C3_07700W_A, VMA6, C4_00070C_A, C4_00170W_A, C4_00260W_A, C4_00390W_A, C4_00470C_A, C4_00530C_A, C4_00610W_A, C4_00640W_A, C4_00660W_A, C4_00710W_A, C4_00740W_A, C4_00800W_A, C4_00940W_A, C4_00950C_A, C4_01140C_A, C4_01220C_A, C4_01230C_A, C4_01510W_A, C4_01820C_A, C4_01840C_A, C4_01930C_A,
C4_01950W_A, C4_01970W_A, C4_01990W_A, GPI14, C4_02150C_A, C4_02160C_A, SLX4, C4_02740W_A, C4_02780W_A, C4_02930W_A, C4_03080W_A, C4_03370C_A, C4_03400W_A, C4_03780C_A, C4_04180C_A, C4_04190C_A, C4_04200C_A, C4_04330C_A, C4_04350W_A, C4_04440W_A, SAK1, C4_04630C_A, C4_04650W_A, C4_05080C_A, C4_05740C_A,
C4_05790W_A, C4_05820W_A, C4_05850C_A, C4_05890W_A, C4_06040W_A, C4_06290W_A, SYF1, C4_06440C_A, C4_06680C_A, C4_06690C_A, C4_06960W_A, C4_07200C_A, C5_00080C_A, C5_00310C_A, C5_00320W_A, C5_00400C_A, C5_00620W_A, C5_00750C_A, C5_00850C_A, C5_01040W_A, C5_01090C_A, PPR4, C5_01230C_A, C5_01290C_A, C5_01300C_A,
C5_01490C_A, C5_01530C_A, C5_01560C_A, C5_02010C_A, C5_02210W_A, C5_02320C_A, C5_02400W_A, C5_02640W_A, C5_02660C_A, C5_02920W_A, RUT1, C5_03260C_A, LSM7, C5_03470C_A, C5_03530C_A, C5_03570W_A, C5_03640W_A, C5_03690W_A, C5_03800W_A, C5_03840W_A, C5_04140W_A, C5_04300C_A, C5_04320C_A, C5_04350C_A, C5_04380C_A,
C5_04390C_A, C5_04410C_A, C5_04420W_A, C5_04530W_A, SPT4, C5_04640C_A, C5_04720C_A, C5_05020C_A, C5_05040W_A, C5_05130C_A, C5_05150C_A, C5_05250C_A, C5_05270C_A, C5_05350W_A, C6_00170C_A, NUO3, C6_00500C_A, SME1, C6_00550W_A, C6_00660C_A, C6_00680C_A, C6_00760W_A, C6_00890W_A, AIP5, C6_01400W_A,
C6_01490C_A, C6_01950C_A, C6_01960W_A, C6_01980C_A, C6_02430W_A, C6_02450W_A, C6_02490C_A, C6_02560W_A, C6_02580W_A, C6_02720C_A, C6_02740W_A, C6_02790C_A, C6_02880W_A, C6_02990W_A, EMF1, C6_03260W_A, C6_03280W_A, C6_03320W_A, C6_03470W_A, C6_03520C_A, CCZ1, C6_04080W_A, C6_04120C_A, C6_04410C_A, C6_04420W_A,
C6_04480C_A, C7_00040C_A, C7_00060C_A, C7_00130W_A, C7_00160C_A, C7_00270W_A, C7_00300W_A, C7_00330C_A, C7_00770W_A, C7_00780W_A, C7_01020C_A, C7_01040C_A, C7_01160C_A, C7_01230C_A, C7_01500W_A, C7_01610W_A, C7_01700W_A, C7_02080W_A, C7_02110W_A, C7_02120C_A, C7_02130W_A, C7_02140W_A, C7_02260W_A, C7_02450W_A, C7_02460C_A,
C7_02480W_A, EPT1, C7_03050W_A, C7_03140W_A, C7_03160W_A, C7_03460W_A, C7_03680W_A, C7_03840W_A, C7_03850W_A, C7_03990C_A, ENV7, C7_04120W_A, C7_04140C_A, SYF2, CAC2, CAS5, CBR1, CCW14, CDC14, CDG1, CDR3, CEF1, CEK1, CFL5, CHO2,
CHS2, CHS5, CHT1, CLB2, CLB4, CLC1, CNB1, CNS1, COQ4, COQ6, CPH2, CPP1, CPR6, CRC1, CR_00110W_A, CR_00130C_A, NGS1, CR_00220W_A, CR_00460C_A, CR_00880W_A, CR_00990W_A, CR_01080W_A, TAF10, CR_01180W_A, CR_01380W_A,
BIO3, CR_01950W_A, CR_02380C_A, CR_02510W_A, CR_02570C_A, CR_02700W_A, CR_02770C_A, CR_02780W_A, MRP21, CR_03080C_A, CR_03110W_A, CR_03120W_A, CR_03200C_A, CR_03330W_A, CR_03340C_A, CR_03360W_A, CR_03410W_A, CR_03430W_A, CR_03460W_A, CR_03590C_A, CR_03700C_A, CR_03760W_A, CR_03780C_A, CR_03840C_A, CR_03960C_A,
SEC63, CR_04140W_A, CR_04160C_A, CR_04390C_A, CR_04650W_A, CR_04820W_A, CR_04870C_A, CR_04880W_A, CR_05150W_A, CR_05160C_A, CR_05440W_A, CR_05450C_A, CR_05500C_A, CR_05860W_A, CR_05880W_A, CR_06100C_A, CR_06170W_A, CR_06430W_A, CR_06520C_A, ORC5, CR_07200W_A, CR_07220C_A, CR_07250C_A, CR_07370W_A, CR_07760W_A,
CR_07780W_A, CR_08400C_A, CR_08410W_A, CR_08420W_A, CR_08430W_A, CR_08500W_A, CR_08520C_A, UBC9, CR_08590W_A, CR_08610W_A, CR_08620C_A, CR_08900C_A, CR_08920W_A, CR_08940W_A, CR_09100C_A, CR_09110C_A, CR_09190C_A, CR_09240C_A, CR_09810W_A, CR_09830W_A, CR_10020C_A, CR_10040W_A, CR_10130W_A, CR_10280W_A, CR_10390W_A,
CR_10400W_A, CR_10430C_A, CR_10470C_A, CR_10500C_A, CR_10530W_A, CR_10730C_A, CSM1, CR_10750C_A, CR_10800C_A, SMD1, CR_10830C_A, CST5, CTM1, CTN1, CUP1, CYC3, CYS4, CYT2, DAD4, DBP3, DBP7, DCG1, DFI1, DFR1, DOA4,
DOG1, DPB4, DPP3, DSL1, DUN1, EBP7, ECI1, ECM14, ECM331, EMP46, ENA21, ENP1, ENP2, ENT3, ERG1, ERG26, ERP5, ERV1, ESA1, ESS1, EXG2, FAD1, FAD3, FCR3, FGR10,
FGR2, FGR27, FGR32, FGR41, FMO2, FOX2, FRS1, FRS2, FTH1, FUM11, FUN31, FUR1, FYV5, GAL1, GAL102, GAL7, GAP2, GCA1, GCA2, GCD7, GCF1, GCN20, GCN3, GCS1, GCV1,
GEA2, GEF2, GIM5, GIR2, GLO2, GLO3, GPI13, GRR1, GRX3, GSY1, GTT11, GTT12, GWT1, GYP1, HAM1, HAP43, HAP5, HAT1, HBR1, HBR2, HBR3, HDA1, HEM13, HEM2, HGH1,
HGT1, HGT2, HGT5, HMT1, HOC1, HOS1, HPD1, HRT1, HXT5, HYS2, ICL1, IDI1, IDP2, IFA14, IFK2, INN1, INO4, IST1, JEN2, JIP5, KAR3, KEL1, KEX2, KIN2, KIN3,
KIS2, KRR1, KTR4, LEM3, LKH1, LSM6, LTP1, LTV1, MAK21, MAM33, MBP1, MCA1, MDH1-3, MDL1, MED1, MED16, MED17, MED18, MED21, MEU1, MHP1, MIF2, MLC1, MLH1, MLH3,
MLS1, MNN14, MNN21, MOB1, MOB2, MPP10, MRP17, MRP2, MRPL19, MRPL33, MRV2, MSH2, MSI3, MSM1, MSO1, MTR2, MTS1, MVD, NAB3, NAG1, NAG6, NAR1, NCB2, NGT1, NIF3,
NMD3, NOP10, NOP4, NPL4, NPL6, NPT1, NSA2, NSP1, NUF2, NUP82, NUP85, OAC1, OCH1, OFR1, OPT2, OPT4, ORC4, OST1, OYE22, PAM18, PAN3, PCT1, PDR17, PDX3, PEP3,
PEP7, PET100, PEX5, PEX6, PGA13, PGA17, PGA26, PGA32, PGA34, PGA37, PGA4, PGM2, PHA2, PHB1, PHB2, PHO85, PHO87, PHO91, PMR1, PMT5, PNG2, PNP1, POL32, POX1, PPS1,
PR26, PRE3, PRE8, PRY1, PSF1, PTC1, PTC7, PUP2, PWP1, PXA1, PXP2, QCR7, RAD10, RAP1, RCH1, REI1, REP1, RET2, RFC1, RGS2, RHD3, RIB5, RNA1, RNH1, RPC10,
RPC19, RPC40, RPC53, RPN5, RPT4, RPT5, RPT6, RRP6, RRS1, RSR1, RTT109, RUB1, SAC6, SAP1, SAP99, SAS10, SCL1, SCO1, SCW11, SCW4, SDA1, SDC1, SDH1, SDS22, SEC15,
SEC34, SEC62, SEC9, SEN2, SES1, SFT1, SHY1, SIS1, SIW14, SKI2, SKP1, SLC1, SLD1, SLY41, SMI1, SMM1, SMT3, SMX4, SNF1, SNF4, SNP3, SOL1, SOL3, SPF1, SPS20,
SPT23, SRB9, SRO77, SRP40, SRP54, SRV2, SSD1, SSZ1, STE11, STT4, SUA72, SUI2, SUP35, SYS3, TAC1, TCC1, TCP1, TEL1, TFG1, TIM44, TIM54, TIP1, TIP20, TIP41, TOM6,
TOM70, TOS4, TPK2, TPM2, TRK1, TRM2, TRP2, TRX2, TRY5, TSR1, TSR2, TTR1, TYS1, UAP1, UBP1, UGA1, ULP3, URA4, USO6, UTP18, UTP4, UTR2, VMA10, VMA7, VMA8,
VPS33, VPS34, VPS4, VPS41, VRG4, VTC3, VTC4, WOR2, YAH1, YBL053, YBP1, YDJ1, YHM2, YML6, YPD1, YPT1, YPT72, YVH1, ZCF13, ZCF17, ZCF2, ZCF21, ZCF24
